Ankrah2018 - The cost of metabolic interactions in symbioses between insects and bacteria with reduced genomes sharpshooter symbiosis (BioModels MODEL1806250004): Exchange and demand reactions
Organism: Graphocephala coccinea
55 reactions.

Boundary reactions, sulcia, enters the system: ferredoxin (oxidized form 4:2); [4Fe-4S] iron-sulfur cluster; SufSE sulfur acceptor complex; Ubiquinone-8; Ferrocytochrome c.
Boundary reactions, sulcia, leaves the system: Ubiquinol-8; Ferricytochrome c; SufSE with bound sulfur; lipoate (protein bound); ferredoxin (reduced form 4:2).
Boundary reactions, graphocephala, enters the system: Octanoyl-ACP (n-C8:0ACP); Ubiquinone-8; Ferrocytochrome c.
Boundary reactions, graphocephala, leaves the system: Ferricytochrome c; Ubiquinol-8; 6,7-Dihydrobiopterin.
Boundary reactions, extracellular, leaves the system: 5-deoxyribose; 5-Deoxyadenosine; Formate; Glycolaldehyde; S-Adenosyl-4-methylthio-2-oxobutanoate; Methanol; Acetate; CO2; Inorganic triphosphate.
Boundary reactions, extracellular, both ways: H+; O2; H2O; Fe2+; Phosphate; Sulfate; L-Cystathionine; Ammonium; D-Glucose; D-Fructose; L-Alanine; L-Arginine; L-Asparagine; L-Aspartate; L-Cysteine; L-Glutamate; L-Glutamine; Glycine; L-Histidine; L-Isoleucine; L-Leucine; L-Lysine; L-Methionine; L-Phenylalanine; L-Proline; L-Serine; L-Threonine; L-Tryptophan; L-Tyrosine; L-Valine.